Organism: Mus musculus
Source: miRTarBase
Content: experimentally tested microRNA to target interactions; genes are those of the organism named

Repressed targets with strong evidence (1):
- Jak2 (Janus kinase 2): Luciferase reporter assay, Western blotting, qRT-PCR, Immunohistochemistry (IHC) (site CCCUUGAACUGUUAA--CUGCCAAU); PMID 37441084

Weak evidence from HITS-CLIP, PMID 21258322 (3):
- Phc3 (polyhomeotic 3)
- Dcun1d3 (defective in cullin neddylation 1 domain containing 3)
- Tmx4 (thioredoxin-related transmembrane protein 4)

Weak evidence from HITS-CLIP, PMID 23142080 (3):
- Tollip (toll interacting protein)
- Med22 (mediator complex subunit 22)
- Peg10 (paternally expressed 10)

Weak evidence from HITS-CLIP, PMID 25083871 (2):
Chmp5, Stxbp5

microRNA: mmu-miR-5134-5p
